UDP-N-acetyl-beta-D-mannosaminouronate (cpd02703) in ModelSEED biochemistry

formula C17H22N3O18P2, charge -3, mass 618.0; SMILES CC(=O)N[C@@H]1[C@@H](OP(=O)([O-])OP(=O)([O-])OC[C@H]2O[C@@H](n3ccc(=O)[nH]c3=O)[C@H](O)[C@@H]2O)O[C@H](C(=O)[O-])[C@@H](O)[C@@H]1O; InChIKey DZOGQXKQLXAPND-XHUKORKBSA-K

Synonyms: UDP-ManNAcA; UDP-N-acetyl-D-mannosaminouronate; UDP-N-acetyl-D-mannosaminouronic-acid; UDP-N-acetyl-alpha-D-mannosaminouronate; UDP-N-acetyl-mannosaminouronic acid

KEGG C04427; MetaCyc UDP-MANNACA; ChEBI 70731; BiGG uacmamu

Formed in:
- H2O + 2 NAD + UDP-N-acetyl-D-mannosamine <=> 2 NADH + 3 H+ + UDP-N-acetyl-beta-D-mannosaminouronate (rxn27414, EC 1.1.1.-, 1.1.1.336)
Consumed in:
- UDP-N-acetyl-beta-D-mannosaminouronate + LPS <=> UDP + N-Acetyl-beta-D-mannosaminouronosyl-1,4-lipopolysaccharide (rxn06705, EC 2.4.1.180)
- Undecaprenyl diphospho N-acetyl-glucosamine + UDP-N-acetyl-beta-D-mannosaminouronate <=> UDP + H+ + Undecaprenyl-diphospho-N-acetylglucosamine-N-acetylmannosaminuronate (rxn27413, EC 2.4.1.180)
- Undecaprenyl diphospho N-acetyl-glucosamine + UDP-N-acetyl-beta-D-mannosaminouronate <=> UDP + H+ + N-Acetyl-beta-D-mannosaminuronosyl-(1->4)-N-acetyl-alpha-D-glucosaminyl-diphospho-ditrans,octacis-undecaprenol (rxn49822)